Phenylalanine Tyrosine Tryptophan Biosynthesis in Pseudomonas putida KT2440
Subsystem of iJN746, a genome-scale metabolic model of Pseudomonas putida KT2440. It holds 20 reactions and 24 genes.

1. 3-deoxy-D-arabino-heptulosonate 7-phosphate synthetase (DDPA), EC 2.5.1.54
   D-Erythrose 4-phosphate + H2O + Phosphoenolpyruvate -> 2-Dehydro-3-deoxy-D-arabino-heptonate 7-phosphate + Phosphate  (cytosol)
   Genes: aroF-2 [PP_3080] or aroF-1 [PP_2324]

2. 3-dehydroquinate synthase (DHQS), EC 4.2.3.4
   2-Dehydro-3-deoxy-D-arabino-heptonate 7-phosphate -> 3-Dehydroquinate + Phosphate  (cytosol)
   Genes: aroB [PP_5078]

3. 3-dehydroquinate dehydratase, irreversible (DHQTi), EC 4.2.1.10
   3-Dehydroquinate <-> 3-Dehydroshikimate + H2O  (cytosol)
   Genes: aroQ-1 [PP_0560] or aroQ-2 [PP_2407] or aroQ-3 [PP_3003]

4. Shikimate dehydrogenase (SHK3Dr), EC 1.1.1.25, 1.1.1.282
   3-Dehydroshikimate + H+ + NADPH <-> NADP+ + Shikimate  (cytosol)
   Genes: aroE-2 [PP_3002] or aroE [PP_0074]

5. Shikimate kinase (SHKK), EC 2.7.1.71
   ATP + Shikimate -> ADP + H+ + Shikimate 5-phosphate  (cytosol)
   Genes: aroK [PP_5079]

6. 3-phosphoshikimate 1-carboxyvinyltransferase (PSCVT), EC 2.5.1.19
   Phosphoenolpyruvate + Shikimate 5-phosphate <-> 5-O-(1-Carboxyvinyl)-3-phosphoshikimate + Phosphate  (cytosol)
   Genes: PP_1770

7. Chorismate synthase (CHORS), EC 4.2.3.5
   5-O-(1-Carboxyvinyl)-3-phosphoshikimate -> Chorismate + Phosphate  (cytosol)
   Genes: aroC [PP_1830]

8. Anthranilate synthase (ANS), EC 4.1.3.27
   Chorismate + L-Glutamine -> Anthranilate + L-Glutamate + H+ + Pyruvate  (cytosol)
   Genes: trpG [PP_0420] and trpE [PP_0417]

9. Anthranilate phosphoribosyltransferase (ANPRT), EC 2.4.2.18
   Anthranilate + 5-Phospho-alpha-D-ribose 1-diphosphate -> Diphosphate + N-(5-Phospho-D-ribosyl)anthranilate  (cytosol)
   Genes: trpD [PP_0421]

10. Phosphoribosylanthranilate isomerase (irreversible) (PRAIi), EC 5.3.1.24
   N-(5-Phospho-D-ribosyl)anthranilate <-> 1-(2-Carboxyphenylamino)-1-deoxy-D-ribulose 5-phosphate  (cytosol)
   Genes: trpF [PP_1995]

11. Indole-3-glycerol-phosphate synthase (IGPS), EC 4.1.1.48
   1-(2-Carboxyphenylamino)-1-deoxy-D-ribulose 5-phosphate + H+ -> C'-(3-Indolyl)-glycerol 3-phosphate + CO2 + H2O  (cytosol)
   Genes: trpC [PP_0422]

12. Tryptophan synthase (indoleglycerol phosphate) (TRPS1), EC 4.2.1.20
   C'-(3-Indolyl)-glycerol 3-phosphate + L-Serine <-> Glyceraldehyde 3-phosphate + H2O + L-Tryptophan  (cytosol)
   Genes: trpB [PP_0083] and trpA [PP_0082]

13. Tryptophan synthase (indoleglycerol phosphate) (TRPS3), EC 4.1.2.8, 4.2.1.20
   C'-(3-Indolyl)-glycerol 3-phosphate <-> Glyceraldehyde 3-phosphate + Indole  (cytosol)
   Genes: trpA [PP_0082]

14. Tryptophan synthase (indole) (TRPS2), EC 4.2.1.122, 4.2.1.20
   Indole + L-Serine -> H2O + L-Tryptophan  (cytosol)
   Genes: trpB [PP_0083]

15. Phenylalanine transaminase (PHETA1), EC 2.6.1.57, 2.6.1.5, 2.6.1.9, 2.6.1.1
   2-Oxoglutarate + L-Phenylalanine <-> L-Glutamate + Phenylpyruvate  (cytosol)
   Genes: tyrB-1 [PP_1972] or tyrB-2 [PP_3590]

16. Chorismate mutase (CHORM), EC 5.4.99.5
   Chorismate -> Prephenate  (cytosol)
   Genes: pheA [PP_1769]

17. Prephenate dehydrogenase (PPND), EC 1.3.1.12
   NAD+ + Prephenate -> 3-(4-Hydroxyphenyl)pyruvate + CO2 + NADH  (cytosol)
   Genes: PP_1770

18. Prephenate dehydratase (PPNDH), EC 4.2.1.91, 4.2.1.51
   H+ + Prephenate -> CO2 + H2O + Phenylpyruvate  (cytosol)
   Genes: pheA [PP_1769]

19. Phenylalanyl-tRNA synthetase (PHETRS), EC 6.1.1.20
   ATP + L-Phenylalanine + TRNA(Phe) -> AMP + L-Phenylalanyl-tRNA(Phe) + Diphosphate  (cytosol)
   Genes: pheS [PP_2469] and pheT [PP_2470]

20. Tyrosyl-tRNA synthetase (TYRTRS), EC 6.1.1.1
   ATP + TRNA(Tyr) + L-Tyrosine -> AMP + Diphosphate + L-Tyrosyl-tRNA(Tyr)  (cytosol)
   Genes: tyrS [PP_0436]

Genes: trpD, trpG, trpE, pheA, aroC, aroF-2, aroF-1, aroQ-1, aroQ-2, aroQ-3, aroB, trpC, PP_1770, tyrB-1, tyrB-2, pheS, pheT, trpF, tyrS, aroE-2, aroE, aroK, trpB, trpA